St8sia2, ST8 alpha-N-acetyl-neuraminide alpha-2,8-sialyltransferase 2 (Rattus norvegicus)

Lipid-related gene in the LIPID MAPS Proteome Database (LMP012898). Gene ID 117523. UniProt Q07977.

Synonyms: Siat8b;
Alternate names: alpha-2,8-sialyltransferase 8B; STX; SIAT8-B; ST8SiaII; ST8Sia II; sialyltransferase X; sialyltransferase 8B; sialytransferase St8Sia II; sialyltransferase St8Sia II; sialyltransferase 8 (alpha-2 8-sialytransferase) B; sialyltransferase 8 (alpha-2, 8-sialytransferase) B; sialyltransferase 8 (alpha-2, 8-sialyltransferase) B;
Map Location: 1q31
EC Number: 2.4.99.-
Summary: human homolog catalyzes the polysialylation of the neural cell adhesion molecule NCAM and may play a role in neurogenesis [RGD, Feb 2006]
Function: May transfer sialic acid through alpha-2,8-linkages to the alpha-2,3-linked and alpha-2,6-linked sialic acid of N-linked oligosaccharides of glycoproteins and may be involved in PSA (polysialic acid) expression.
Pathway: Protein modification; protein glycosylation.
Similarity: Belongs to the glycosyltransferase 29 family
Subcellular Location: Golgi apparatus membrane ; Single-pass type II membrane protein .
Tissue Specificity: Expressed only in newborn brain.
Reactome pathways: Asparagine N-linked glycosylation; Axon guidance; Biosynthesis of the N-glycan precursor (dolichol lipid-linked oligosaccharide, LLO) and transfer to a nascent protein; Developmental Biology; Metabolism of proteins; NCAM1 interactions; NCAM signaling for neurite out-growth; N-Glycan antennae elongation; N-glycan antennae elongation in the medial/trans-Golgi; Post-translational protein modification; Sialic acid metabolism; Synthesis of substrates in N-glycan biosythesis; Transport to the Golgi and subsequent modification
GO function: alpha-N-acetylneuraminate alpha-2,8-sialyltransferase activity (IEA); sialyltransferase activity (TAS)
GO process: ganglioside biosynthetic process (IEA); N-glycan processing (IEA); sialylation (TAS)
GO component: early endosome (IEA); integral component of Golgi membrane (IEA); recycling endosome (IEA)
Domains: Glycosyl transferase, family 29; Sialyltransferase